palmitoleate biosynthesis IV (fungi and animals)

Organism: Homo sapiens
Source: HumanCyc (gene list; steps from MetaCyc)

Identifier: PWY3O-1801
Synonyms: palmitoleic acid biosynthesis; monounsaturated fatty acid biosynthesis; unsaturated fatty acid biosynthesis
Pathway class: Palmitoleate Biosynthesis
Linked pathways: palmitoyl-CoA -> palmitate biosynthesis (cytoplasm)
Expected taxonomic range: Eukaryota

Steps:
1. palmitoyl-CoA + 2 ferrocytochrome b5 + dioxygen + 2 H+ => palmitoleoyl-CoA + 2 ferricytochrome b5 + 2 H2O (EC 1.14.19.1; RXN-10664)
2. palmitoleoyl-CoA + H2O => H+ + palmitoleate + coenzyme A (EC 3.1.2.20; RXN-10662)

Genes (6): ACOT13, ACOT2, ACOT7, ACOT8, ACOT9, SCD
